Resveratrol as an Adjunctive Therapy for Excessive Oxidative Stress in Aging COVID-19 Patients
Resveratrol as an Adjunctive Therapy for Excessive Oxidative Stress in Aging COVID-19 Patients. Min-Tser Liao, et al. Antioxidants (Basel). 2021 Sep;10(9):1440. PMC8471532, F8

Potential crosstalk between the SARS-CoV-2 viral cycle and the RSV-mediated induction of Nrf2 activity. RSV supplementation activates the transcriptional activity of Nrf2, which can interface with the SARS-CoV-2 viral cycle. This figure shows the various stages of the viral cycle that could be influenced by Nrf2 signaling. (a) Binding of the viral spike protein (S) to ACE2 results in virion entry. Nrf2 suppresses the expression of the ACE2 gene []. (b) The viral nucleocapsid is uncoated in the cytoplasm of infected cells. (c) Next, the translation of viral +ssRNA and division of the products into different viral proteins occurs. Moreover, viral RNA within the host cell activates the cGAS DNA/RNA sensor, which transmits signals through the STING adapter [], and facilitates the expression of type I and III IFNs []. Nrf2 suppresses IFN production by reducing STING expression []. (d) With respect to the replication of the SARS-CoV-2 genome, Nrf2 promotes HO-1 expression, generating Fe2+ that can bind to the divalent metal-binding pocket of the RdRp of SARS-CoV-2 and inhibits its catalytic activity []. (e) To allow for the translation of viral structural proteins, double-stranded RNA-activated PKR phosphorylates eIF2 and inhibits the translation of viral proteins. PKR also phosphorylates p62 and activates Nrf2 when its suppressor, KEAP1, is removed by autophagy []. Nrf2 is a PERK substrate that acts as a PERK-dependent cell-survival effector. Inhibition of viral proteins also activates the UPR. PERK is a vital Ser/Thr kinase protein that also plays a role in the UPR pathway. Nrf2 phosphorylation leads to the stabilization and improvement of its transcriptional activity []. (f) Virion assembly. Autophagy acts as a cell-monitoring mechanism for the control of invasive pathogens. SARS-CoV-2 ORF3a inhibits autophagy activity by blocking the formation of autolysosomes, which may destroy the newly synthesized virion []. The newly formed viral particles are assembled across the endoplasmic reticulum and the Golgi complex. (g) Release of viral particles. Structural proteins play an important role in the budding of viral particles released by infected host cells []. Numerous studies have proposed that ACE2 receptors are key structural proteins for virus budding and entry into host cells []. ACE2: angiotensin-converting enzyme 2; eIF2: eukaryotic initiation factor 2; ER: endoplasmic reticulum; ER: Golgi intermediate compartment; HO-1: heme oxygenase 1; IFN: interferon; KEAP1: Kelch-like ECH-associated protein 1; NRF2: nuclear factor erythroid 2 p45-related factor 2; PERK: PKR-like endoplasmic reticulum kinase; P: phosphorylation; PKR: protein kinase R; STING: stimulator of interferon genes; RdRp, RNA-dependent RNA polymerase; UPR, unfolded protein response. Figure generated with Biorender (https://biorender.com/accessed on 6 September 2021).

Candidate Homo sapiens genes, from OCR of the figure and alias matching: ACE2, ELF2, KEAP1
Candidate Mus musculus genes, from OCR of the figure and alias matching: Ace2, Elf2, Keap1
